Reaction: cis-3-chloroacrylic acid chlorohydrolase
KEGG reaction R05372

## Equation
cis-3-Chloroacrylic acid + H2O <=> Hydrochloric acid + 3-Oxopropanoate

## Compounds
- H2O (C00001, H2O)
- 3-Oxopropanoate (C00222, C3H4O3)
- Hydrochloric acid (C01327, HCl)
- cis-3-Chloroacrylic acid (C06615, C3H3ClO2)

## Substrate-product pairs
- 3-Oxopropanoate / cis-3-Chloroacrylic acid (RC01342)

## Pathways
- Chloroalkane and chloroalkene degradation (map00625)
- Metabolic pathways (map01100)
- Microbial metabolism in diverse environments (map01120)

## Enzymes
- (EC 3.8.1.-)

## Orthologs
- cis-3-chloroacrylic acid dehalogenase (cis-caaD, K14421)
